Pathway: adenosylcobalamin biosynthesis
Organism: Beijerinckia indica subsp. indica (strain ATCC 9039 / DSM 1715 / NCIMB 8712)

Class: Cofactor biosynthesis

Member: Cobyric acid synthase, gene cobQ (Bind_0387), UniProt B2IE16
  Function: Catalyzes amidations at positions B, D, E, and G on adenosylcobyrinic A,C-diamide. NH(2) groups are provided by glutamine, and one molecule of ATP is hydrogenolyzed for each amidation.
  Evidence for the pathway: by sequence model
